MNXR171957: reaction in the MetaNetX namespace

Reaction: archaeosine(15) in tRNA + 5'-deoxyadenosine + L-methionine + L-1-piperideine-6-carboxylate = 7-N-[(5S)-5-amino-5-carboxypentyl]formamidino-7-deazaguanosine(15) in tRNA + S-adenosyl-L-methionine
Not balanced or not checked.

The same reaction in each source database:
- Rhea 63220: 7-N-[(5S)-5-amino-5-carboxypentyl]formamidino-7-deazaguanosine(15) in tRNA + S-adenosyl-L-methionine = archaeosine(15) in tRNA + L-1-piperideine-6-carboxylate + 5'-deoxyadenosine + L-methionine + 2 H(+)
